MNXR196848: reaction in the MetaNetX namespace

Reaction: 1-aminocyclopropane-1-carboxylate = (Z)-2-aminobutenoic acid
Mass and charge balanced.
Compounds:
- 1-aminocyclopropane-1-carboxylate (MNXM1128; chebi:58360), C4H7NO2, charge 0, SMILES [NH3+]C1(C(=O)[O-])CC1
- (Z)-2-aminobutenoic acid (MNXM1368149; chebi:18820), C4H7NO2, charge 0, SMILES C/C=C(\N)C(=O)O

The same reaction in each source database:
- MetaCyc RXN-15149: 1-aminocyclopropane-1-carboxylate => (Z)-2-aminobutenoate
- ModelSEED rxn48158: 1-Aminocyclopropane-1-carboxylate = 2-Aminobut-2-enoate
